Reaction: 3-Phospho-D-glycerate <-> 2-Phospho-D-glycerate (SABIO-RK)

Archaeoglobus fulgidus: phosphoglycerate mutase (2,3-diphosphoglycerate-independent) (EC 5.4.2.12), apgM1 (O28523). Source: Characterization of cofactor-dependent and cofactor-independent phosphoglycerate mutases from Archaea (PMID 17576516).
  3-Phospho-D-glycerate => 2-Phospho-D-glycerate; activated by Mn2+; rate law Michaelis-Menten; recombinant; pH 7, 50 °C; concentration(3-Phospho-D-glycerate) 0.003 M, Km(3-Phospho-D-glycerate) 0.0008 ± 0.0001 M, Vmax 5.5e-05 ± 3.333e-06 katal g^-1, concentration(Mn2+) 5e-05 M
  2-Phospho-D-glycerate => 3-Phospho-D-glycerate; activated by Mn2+; rate law Michaelis-Menten; recombinant; pH 7, 50 °C; concentration(Mn2+) 5e-05 M, Vmax 1.333e-05 ± 1.667e-07 katal g^-1, concentration(2-Phospho-D-glycerate) 0.002 M, Km(2-Phospho-D-glycerate) 0.0002 ± 1e-05 M
Bacillus subtilis: phosphoglycerate mutase (2,3-diphosphoglycerate-independent) (EC 5.4.2.12).
  3-Phospho-D-glycerate => 2-Phospho-D-glycerate; rate law Michaelis-Menten; pH 7.6, 23 °C; concentration(Mn2+) 0.001 M, concentration(3-Phospho-D-glycerate) 0 to 0.005 M, Vmax 4.85e-09 mol/s, Km(3-Phospho-D-glycerate) 0.00111 M
  3-Phospho-D-glycerate => 2-Phospho-D-glycerate; rate law Michaelis-Menten; pH 7.6, 23 °C; Km(2-Phospho-D-glycerate) 0.00147 M, Vmax 4.533e-09 mol/s, concentration(Mn2+) 0.001 M, concentration(2-Phospho-D-glycerate) 0 to 0.005 M
  3-Phospho-D-glycerate => 2-Phospho-D-glycerate; rate law Michaelis-Menten; pH 7.6, 23 °C; Km(Mn2+) 4.34e-06 M, Vmax 4.85e-09 mol/s, concentration(Mn2+) 0 to 0.001 M, concentration(3-Phospho-D-glycerate) 0.005 M
  3-Phospho-D-glycerate => 2-Phospho-D-glycerate; rate law Michaelis-Menten; pH 7.6, 23 °C; concentration(2-Phospho-D-glycerate) 0.005 M, Vmax 4.533e-09 mol/s, Km(Mn2+) 4.76e-06 M, concentration(Mn2+) 0 to 0.001 M
Brugia malayi: phosphoglycerate mutase (2,3-diphosphoglycerate-independent) (EC 5.4.2.12).
  3-Phospho-D-glycerate => 2-Phospho-D-glycerate; rate law Michaelis-Menten; recombinant; pH 7, 22 °C; Km(3-Phospho-D-glycerate) 0.000353 ± 2e-05 M, concentration(unknown compound) 0.001 mg/ml, kcat/Km(3-Phospho-D-glycerate) 3.11e+05 M^-1 s^-1, concentration(3-Phospho-D-glycerate) 5e-06 to 0.0016 M, kcat 110 ± 2 s^-1
Caenorhabditis elegans: phosphoglycerate mutase (2,3-diphosphoglycerate-independent) (EC 5.4.2.12).
  3-Phospho-D-glycerate => 2-Phospho-D-glycerate; rate law Michaelis-Menten; recombinant; pH 7, 22 °C; kcat/Km(3-Phospho-D-glycerate) 1.42e+05 M^-1 s^-1, concentration(3-Phospho-D-glycerate) 5e-06 to 0.0016 M, kcat 72 ± 5.9 s^-1, concentration(unknown compound) 0.001 mg/ml, Km(3-Phospho-D-glycerate) 0.000508 ± 0.0001 M
Escherichia coli: phosphoglycerate mutase (2,3-diphosphoglycerate-dependent) (EC 5.4.2.11), gpmA (P62707). Source: The two analogous phosphoglycerate mutases of Escherichia coli (PMID 10437801).
  3-Phospho-D-glycerate => 2-Phospho-D-glycerate; cofactor 2,3-Bisphospho-D-glycerate; rate law Michaelis-Menten; recombinant; pH 7, 30 °C; kcat 330 ± 11 s^-1, concentration(3-Phospho-D-glycerate) 0 to 0.005 M, Km(3-Phospho-D-glycerate) 0.0002 ± 2.7e-05 M, concentration(2,3-Bisphospho-D-glycerate) 0.0001 M, kcat/Km(3-Phospho-D-glycerate) 1.6e+06 M^-1 s^-1
  2-Phospho-D-glycerate => 3-Phospho-D-glycerate; cofactor 2,3-Bisphospho-D-glycerate; rate law Michaelis-Menten; recombinant; pH 7, 30 °C; kcat/Km(2-Phospho-D-glycerate) 1.1e+06 M^-1 s^-1, Km(2-Phospho-D-glycerate) 0.00019 ± 3.5e-05 M, kcat 220 ± 13 s^-1, concentration(2,3-Bisphospho-D-glycerate) 0.0001 M
  3-Phospho-D-glycerate => 2-Phospho-D-glycerate; inhibited by Vanadate; cofactor 2,3-Bisphospho-D-glycerate; rate law Competitive inhibition; recombinant; pH 7, 30 °C; Ki(Vanadate) 1.5e-08 M, concentration(3-Phospho-D-glycerate) 0.005 M
  3-Phospho-D-glycerate => 2-Phospho-D-glycerate; inhibited by Vanadate; cofactor 2,3-Bisphospho-D-glycerate; rate law Noncompetitive inhibition; recombinant; pH 7, 30 °C; concentration(3-Phospho-D-glycerate) 0.005 M, Ki(Vanadate) 2.9e-07 M
Escherichia coli: phosphoglycerate mutase (2,3-diphosphoglycerate-independent) (EC 5.4.2.12), gpmI (P37689). Source: The two analogous phosphoglycerate mutases of Escherichia coli (PMID 10437801).
  3-Phospho-D-glycerate => 2-Phospho-D-glycerate; rate law Michaelis-Menten; recombinant; pH 7, 30 °C; concentration(3-Phospho-D-glycerate) 0 to 0.005 M, kcat/Km(3-Phospho-D-glycerate) 1e+05 M^-1 s^-1, kcat 22 ± 1 s^-1, Km(3-Phospho-D-glycerate) 0.00021 ± 3.9e-05 M
  2-Phospho-D-glycerate => 3-Phospho-D-glycerate; rate law Michaelis-Menten; recombinant; pH 7, 30 °C; Km(2-Phospho-D-glycerate) 9.7e-05 ± 1.4e-05 M, kcat/Km(2-Phospho-D-glycerate) 1e+05 M^-1 s^-1, kcat 10 ± 0.5 s^-1
Gallus gallus: phosphoglycerate mutase (2,3-diphosphoglycerate-dependent) (EC 5.4.2.11).
  2-Phospho-D-glycerate => 3-Phospho-D-glycerate; rate law Michaelis-Menten; pH 7.3, 30 °C; concentration(2-Phospho-D-glycerate) 0.0166 M, concentration(unknown compound) 2.4e-05 mg/ml, concentration(2,3-Bisphosphoglycerate) 3.3e-06 to 6.6e-05 M, Km(2,3-Bisphosphoglycerate) 5e-06 M
Geobacillus stearothermophilus: phosphoglycerate mutase (2,3-diphosphoglycerate-independent) (EC 5.4.2.12).
  3-Phospho-D-glycerate => 2-Phospho-D-glycerate; recombinant; pH 7.4, 65 °C; Km(3-Phospho-D-glycerate) 0.0044 M, concentration(Mn2+) 0.001 M
Mus musculus: phosphoglycerate mutase (2,3-diphosphoglycerate-dependent) (EC 5.4.2.11).
  3-Phospho-D-glycerate => 2-Phospho-D-glycerate; pH 7, 38 °C; Km(3-Phospho-D-glycerate) 0.00024 M
Onchocerca volvulus: phosphoglycerate mutase (2,3-diphosphoglycerate-independent) (EC 5.4.2.12).
  3-Phospho-D-glycerate => 2-Phospho-D-glycerate; rate law Michaelis-Menten; recombinant; pH 7, 22 °C; kcat/Km(3-Phospho-D-glycerate) 2.76e+05 M^-1 s^-1, concentration(3-Phospho-D-glycerate) 5e-06 to 0.0016 M, concentration(unknown compound) 0.001 mg/ml, kcat 83 ± 1.9 s^-1, Km(3-Phospho-D-glycerate) 0.000301 ± 1e-05 M
Oryctolagus cuniculus: phosphoglycerate mutase (2,3-diphosphoglycerate-dependent) (EC 5.4.2.11). Source: Kinetics of water-insoluble phosphoglycerate mutase (PMID 5391644).
  3-Phospho-D-glycerate => 2-Phospho-D-glycerate; tissue muscle; activated by 2,3-Bisphosphoglycerate; rate law Michaelis-Menten; pH 6.7, 26.8 °C; concentration(3-Phospho-D-glycerate) 0 to 0.0167 M, concentration(unknown compound) 0.001 mg/ml, concentration(2,3-Bisphosphoglycerate) 0 to 0.00167 M, Km(3-Phospho-D-glycerate) 0.01 M
  3-Phospho-D-glycerate => 2-Phospho-D-glycerate; tissue muscle; activated by 2,3-Bisphosphoglycerate; rate law Michaelis-Menten; pH 6.7, 26.8 °C; concentration(3-Phospho-D-glycerate) 0 to 0.0167 M, Km(3-Phospho-D-glycerate) 0.01 M, concentration(2,3-Bisphosphoglycerate) 0 to 0.00167 M
Plasmodium falciparum: phosphoglycerate mutase (2,3-diphosphoglycerate-independent) (EC 5.4.2.12). Source: Construction and validation of a detailed kinetic model of glycolysis in Plasmodium falciparum (PMID 25693925).
  3-Phospho-D-glycerate => 2-Phospho-D-glycerate; Vmax 0.003116 M s^-1, Kd(2-Phospho-D-glycerate) 0.000318 M, Kd(3-Phospho-D-glycerate) 0.00173 M, Keq 0.19
Saccharomyces cerevisiae: phosphoglycerate mutase (2,3-diphosphoglycerate-dependent) (EC 5.4.2.11).
  3-Phospho-D-glycerate => 2-Phospho-D-glycerate; rate law Michaelis-Menten; pH 7.4; Keq 0.11, kcat 630 s^-1, Km(3-Phospho-D-glycerate) 0.00038 ± 0.00013 M, concentration(2,3-Bisphosphoglycerate) 0.0001 M, kcat/Km(3-Phospho-D-glycerate) 2.6e+06 M^-1 s^-1, Vmax 0.0004772 mol s^-1 g^-1
  2-Phospho-D-glycerate => 3-Phospho-D-glycerate; rate law Michaelis-Menten; pH 7.4; Km(2-Phospho-D-glycerate) 8e-05 ± 2e-05 M, kcat/Km(2-Phospho-D-glycerate) 1.5e+07 M^-1 s^-1, Vmax 0.0007182 mol s^-1 g^-1, kcat 1200 s^-1, concentration(2,3-Bisphosphoglycerate) 0.0001 M
Saccharomyces cerevisiae: phosphoglycerate mutase (2,3-diphosphoglycerate-dependent) (EC 5.4.2.11). Source: Can yeast glycolysis be understood in terms of in vitro kinetics of the constituent enzymes? Testing biochemistry (PMID 10951190).
  3-Phospho-D-glycerate => 2-Phospho-D-glycerate; concentration(2-Phospho-D-glycerate) 0.00012 M, concentration(3-Phospho-D-glycerate) 0.0009 M, Vmax 0.0421 M s^-1, Km(2-Phospho-D-glycerate) 8e-05 M, Km(3-Phospho-D-glycerate) 0.0012 M, Keq 0.19
Saccharomyces cerevisiae: phosphoglycerate mutase (2,3-diphosphoglycerate-dependent) (EC 5.4.2.11). Source: Schemes of flux control in a model of Saccharomyces cerevisiae glycolysis (PMID 12180966).
  3-Phospho-D-glycerate => 2-Phospho-D-glycerate; Km(2-Phospho-D-glycerate) 8e-05 M, Keq 0.19, Km(3-Phospho-D-glycerate) 0.0012 M, concentration(2-Phospho-D-glycerate) 0.0001277 M, Vmax 2585, concentration(3-Phospho-D-glycerate) 0.0008857 M
Saccharomyces cerevisiae: phosphoglycerate mutase (2,3-diphosphoglycerate-dependent) (EC 5.4.2.11). Source: Measuring enzyme activities under standardized in vivo-like conditions for systems biology (PMID 20067525).
  3-Phospho-D-glycerate => 2-Phospho-D-glycerate; concentration(3-Phospho-D-glycerate) 0.005 M, Vmax 0.0001517 ± 5e-06 mol s^-1 g^-1
Saccharomyces cerevisiae: phosphoglycerate mutase (2,3-diphosphoglycerate-dependent) (EC 5.4.2.11), GPM1 (P00950).
  3-Phospho-D-glycerate => 2-Phospho-D-glycerate; Keq 0.19, kcat 400 s^-1, concentration(3-Phospho-D-glycerate) 0.0004698 M, concentration(unknown compound) 0.00073 M, Km(3-Phospho-D-glycerate) 0.0012 M, Km(2-Phospho-D-glycerate) 0.00141 M, concentration(2-Phospho-D-glycerate) 6.774e-05 M
Saccharomyces cerevisiae: phosphoglycerate mutase (2,3-diphosphoglycerate-dependent) (EC 5.4.2.11), GPM1 (P00950). Source: A model of yeast glycolysis based on a consistent kinetic characterisation of all its enzymes (PMID 23831062).
  2-Phospho-D-glycerate => 3-Phospho-D-glycerate; rate law Michaelis-Menten; recombinant; pH 6.5, 30 °C; concentration(2-Phospho-D-glycerate) 0 to 0.01 M, kcat 400 s^-1, Km(2-Phospho-D-glycerate) 0.00141 M
Schizosaccharomyces pombe: phosphoglycerate mutase (2,3-diphosphoglycerate-dependent) (EC 5.4.2.11), gpm1 (P36623). Source: Characterization of active-site mutants of Schizosaccharomyces pombe phosphoglycerate mutase. Elucidation of the roles of amino acids involved in substrate binding and catalysis (PMID 11106417).
  3-Phospho-D-glycerate => 2-Phospho-D-glycerate; activated by 2,3-Bisphospho-D-glycerate; rate law Michaelis-Menten; recombinant; pH 7, 20 °C; concentration(2,3-Bisphospho-D-glycerate) 0.0002 M, Vmax 0.0035 ± 0.0001167 mol s^-1 g^-1, Km(3-Phospho-D-glycerate) 0.00058 ± 5.5e-05 M
  3-Phospho-D-glycerate => 2-Phospho-D-glycerate; activated by 2,3-Bisphospho-D-glycerate; Km(3-Phospho-D-glycerate) 0.00154 ± 9.5e-05 M, concentration(2,3-Bisphospho-D-glycerate) 0.0002 M, Vmax 3e-05 ± 8.333e-07 mol s^-1 g^-1
  3-Phospho-D-glycerate => 2-Phospho-D-glycerate; activated by 2,3-Bisphospho-D-glycerate; Vmax 1.167e-05 ± 2.5e-07 mol s^-1 g^-1, Km(3-Phospho-D-glycerate) 0.00125 ± 8e-05 M, concentration(2,3-Bisphospho-D-glycerate) 0.0002 M
  3-Phospho-D-glycerate => 2-Phospho-D-glycerate; activated by 2,3-Bisphospho-D-glycerate; concentration(2,3-Bisphospho-D-glycerate) 0.0002 M, Km(3-Phospho-D-glycerate) 0.00746 ± 0.00051 M, Vmax 3.833e-05 ± 1.667e-06 mol s^-1 g^-1
  3-Phospho-D-glycerate => 2-Phospho-D-glycerate; activated by 2,3-Bisphospho-D-glycerate; Km(3-Phospho-D-glycerate) 0.00264 ± 0.00021 M, Vmax 0.002067 ± 8.333e-05 mol s^-1 g^-1, concentration(2,3-Bisphospho-D-glycerate) 0.0002 M
  3-Phospho-D-glycerate => 2-Phospho-D-glycerate; activated by 2,3-Bisphospho-D-glycerate; concentration(2,3-Bisphospho-D-glycerate) 0.0002 M, Km(3-Phospho-D-glycerate) 0.0049 ± 0.00048 M, Vmax 0.0004167 ± 2.167e-05 mol s^-1 g^-1
  3-Phospho-D-glycerate => 2-Phospho-D-glycerate; activated by 2,3-Bisphospho-D-glycerate; Vmax 0.002167 ± 6.667e-05 mol s^-1 g^-1, Km(3-Phospho-D-glycerate) 0.00526 ± 0.0005 M, concentration(2,3-Bisphospho-D-glycerate) 0.0002 M
  3-Phospho-D-glycerate => 2-Phospho-D-glycerate; activated by 2,3-Bisphospho-D-glycerate; rate law Michaelis-Menten; recombinant; pH 7, 20 °C; Km(2,3-Bisphospho-D-glycerate) 4.6e-06 ± 6e-08 M, concentration(3-Phospho-D-glycerate) 0.01 M, Vmax 0.0035 ± 0.0001167 mol s^-1 g^-1
  3-Phospho-D-glycerate => 2-Phospho-D-glycerate; activated by 2,3-Bisphospho-D-glycerate; Vmax 3e-05 ± 8.333e-07 mol s^-1 g^-1, Km(2,3-Bisphospho-D-glycerate) 5.9e-05 ± 4e-06 M, concentration(3-Phospho-D-glycerate) 0.01 M
  3-Phospho-D-glycerate => 2-Phospho-D-glycerate; activated by 2,3-Bisphospho-D-glycerate; concentration(3-Phospho-D-glycerate) 0.01 M, Km(2,3-Bisphospho-D-glycerate) 1.4e-05 ± 2e-07 M, Vmax 1.167e-05 ± 2.5e-07 mol s^-1 g^-1
  3-Phospho-D-glycerate => 2-Phospho-D-glycerate; activated by 2,3-Bisphospho-D-glycerate; concentration(3-Phospho-D-glycerate) 0.01 M, Vmax 3.833e-05 ± 1.667e-06 mol s^-1 g^-1, Km(2,3-Bisphospho-D-glycerate) 3.6e-05 ± 2.3e-06 M
  3-Phospho-D-glycerate => 2-Phospho-D-glycerate; activated by 2,3-Bisphospho-D-glycerate; Km(2,3-Bisphospho-D-glycerate) 2.8e-05 ± 1.2e-06 M, concentration(3-Phospho-D-glycerate) 0.01 M, Vmax 0.002067 ± 8.333e-05 mol s^-1 g^-1
  3-Phospho-D-glycerate => 2-Phospho-D-glycerate; activated by 2,3-Bisphospho-D-glycerate; concentration(3-Phospho-D-glycerate) 0.01 M, Km(2,3-Bisphospho-D-glycerate) 3.4e-05 ± 2.2e-06 M, Vmax 0.0004167 ± 2.167e-05 mol s^-1 g^-1
  3-Phospho-D-glycerate => 2-Phospho-D-glycerate; activated by 2,3-Bisphospho-D-glycerate; Km(2,3-Bisphospho-D-glycerate) 4.9e-05 ± 1.6e-06 M, concentration(3-Phospho-D-glycerate) 0.01 M, Vmax 0.002167 ± 6.667e-05 mol s^-1 g^-1
Sus scrofa: phosphoglycerate mutase (2,3-diphosphoglycerate-dependent) (EC 5.4.2.11).
  3-Phospho-D-glycerate => 2-Phospho-D-glycerate; pH 7.4, 30 °C; Km(3-Phospho-D-glycerate) 0.00027 M, specific enz. activity 1.667e-06 katal l^-1, concentration(3-Phospho-D-glycerate) 0.0002 to 0.003 M, concentration(2,3-Bisphospho-D-glycerate) 1e-05 to 0.0001 M, Vmax 1.388e-06 M s^-1, concentration(Mg2+) 0.00333 M
Thermoplasma acidophilum: phosphoglycerate mutase (2,3-diphosphoglycerate-dependent) (EC 5.4.2.11), Ta1347 (Q9HIJ2). Source: Characterization of cofactor-dependent and cofactor-independent phosphoglycerate mutases from Archaea (PMID 17576516).
  3-Phospho-D-glycerate => 2-Phospho-D-glycerate; cofactor 2,3-Bisphosphoglycerate; rate law Michaelis-Menten; recombinant; pH 7.5, 50 °C; Vmax 0.0002333 ± 3.333e-05 katal g^-1, Km(3-Phospho-D-glycerate) 0.0033 ± 0.0011 M, concentration(2,3-Bisphosphoglycerate) 0.0001 M, concentration(3-Phospho-D-glycerate) 0.002 M
  3-Phospho-D-glycerate => 2-Phospho-D-glycerate; cofactor 2,3-Bisphosphoglycerate; rate law Michaelis-Menten; recombinant; pH 7.5, 50 °C; Km(2,3-Bisphosphoglycerate) 1.7e-05 ± 7e-07 M, concentration(3-Phospho-D-glycerate) 0.00075 M, Vmax 0.0002333 ± 5e-06 katal g^-1, concentration(2,3-Bisphosphoglycerate) 0 to 5e-05 M
  2-Phospho-D-glycerate => 3-Phospho-D-glycerate; cofactor 2,3-Bisphosphoglycerate; rate law Michaelis-Menten; recombinant; pH 7.5, 50 °C; concentration(2,3-Bisphosphoglycerate) 0.0001 M, Vmax 0.0002 ± 5e-06 katal g^-1, concentration(2-Phospho-D-glycerate) 0.001 M, Km(2-Phospho-D-glycerate) 0.0011 ± 6e-05 M
Triticum aestivum: phosphoglycerate mutase (2,3-diphosphoglycerate-independent) (EC 5.4.2.12).
  3-Phospho-D-glycerate => 2-Phospho-D-glycerate; pH 7, 30 °C; Km(3-Phospho-D-glycerate) 0.00021 ± 5e-05 M, kcat 950 ± 80 s^-1, concentration(unknown compound) 0 to 3e-05 mg/ml
Trypanosoma brucei: phosphoglycerate mutase (2,3-diphosphoglycerate-independent) (EC 5.4.2.12), PGAM (Q9NG18). Source: Trypanosoma brucei contains a 2,3-bisphosphoglycerate independent phosphoglycerate mutase (PMID 10691985).
  3-Phospho-D-glycerate => 2-Phospho-D-glycerate; rate law Michaelis-Menten; recombinant; pH 7.4, 25 °C; Km(3-Phospho-D-glycerate) 0.00015 ± 2e-05 M, Vmax 0.001673 mol s^-1 g^-1, concentration(unknown compound) 3.333e-05 katal l^-1, concentration(3-Phospho-D-glycerate) 5e-06 to 0.01 M
  2-Phospho-D-glycerate => 3-Phospho-D-glycerate; rate law Michaelis-Menten; recombinant; pH 7.4, 25 °C; Km(2-Phospho-D-glycerate) 0.00016 ± 3e-05 M, concentration(2-Phospho-D-glycerate) 1e-05 to 0.01 M, concentration(unknown compound) 6.667e-05 katal l^-1
Ustilago maydis: phosphoglycerate mutase (2,3-diphosphoglycerate-independent) (EC 5.4.2.12), UMAG_05339 (A0A0D1CH83). Source: Glycolysis in Ustilago maydis (PMID 18803552).
  3-Phospho-D-glycerate => 2-Phospho-D-glycerate; concentration(3-Phospho-D-glycerate) 0.004 M, Vmax 0.0004333 ± 3.333e-05 mol s^-1 g^-1
  3-Phospho-D-glycerate => 2-Phospho-D-glycerate; Vmax 6.167e-05 mol s^-1 g^-1, Vmax 5.667e-05 ± 8.333e-06 mol s^-1 g^-1, concentration(3-Phospho-D-glycerate) 0.004 M, Vmax 4e-05 ± 5e-06 mol s^-1 g^-1
  3-Phospho-D-glycerate => 2-Phospho-D-glycerate; cofactor 2,3-Bisphosphoglycerate; Vmax 4.333e-05 ± 3.333e-06 mol s^-1 g^-1, Vmax 6.667e-05 ± 1.667e-05 mol s^-1 g^-1, concentration(3-Phospho-D-glycerate) 0.004 M, Vmax 7.5e-05 ± 3.333e-06 mol s^-1 g^-1, concentration(2,3-Bisphosphoglycerate) 0.00012 to 0.00024 M
  3-Phospho-D-glycerate => 2-Phospho-D-glycerate; cofactor 2,3-Bisphosphoglycerate; concentration(2,3-Bisphosphoglycerate) 0.00012 to 0.00024 M, concentration(3-Phospho-D-glycerate) 0.004 M, Vmax 0.0004 ± 3.333e-05 mol s^-1 g^-1
Zea mays: phosphoglycerate mutase (2,3-diphosphoglycerate-independent) (EC 5.4.2.12), P30792. Source: Purification, characterization and immunological properties of 2,3-bisphosphoglycerate-independent phosphoglycerate mutase from maize (Zea mays) seeds (PMID 2480892).
  3-Phospho-D-glycerate => 2-Phospho-D-glycerate; tissue seed; pH 7.8; Km(3-Phospho-D-glycerate) 0.000324 ± 1.3e-05 M, concentration(3-Phospho-D-glycerate) 2.5e-05 to 0.0025 M
  2-Phospho-D-glycerate => 3-Phospho-D-glycerate; tissue seed; pH 7.8; Km(2-Phospho-D-glycerate) 0.000369 ± 2e-05 M, concentration(2-Phospho-D-glycerate) 2.5e-05 to 0.0025 M
Zymomonas mobilis: phosphoglycerate mutase (2,3-diphosphoglycerate-dependent) (EC 5.4.2.11), gpmA (P30798). Source: Isolation and properties of the glycolytic enzymes from Zymomonas mobilis. The five enzymes from glyceraldehyde-3-phosphate dehydrogenase through to pyruvate kinase (PMID 3026343).
  3-Phospho-D-glycerate => 2-Phospho-D-glycerate; cofactor 2,3-Bisphosphoglycerate; rate law Michaelis-Menten; recombinant; pH 6.5, 25 °C; Vmax 0.03333 mol s^-1 g^-1, Km(3-Phospho-D-glycerate) 0.0011 M, concentration(3-Phospho-D-glycerate) 0.002 M